EC 3.4.11.9: Xaa-Pro aminopeptidase (BRENDA) (part 1 of 7)
Reaction: release of any N-terminal amino acid, including proline, that is linked to proline, even from a dipeptide or tripeptide
Class: Hydrolases > Acting on peptide bonds (peptidases) > Aminopeptidases
Synonyms: More, proline aminopeptidase, aminoacylproline aminopeptidase, aminopeptidase, aminoacylproline, aminopeptidase P, Xaa-Pro aminopeptidase, AP-P, APP, mAmP, Membrane-bound AmP, Membrane-bound APP, X-Pro aminopeptidase, X-prolyl-dipeptidyl aminopeptidase, DAP-P, LeAPP2, LeAPP1, AMPP, PEPP, YpdF, APPro, PepQ, X-prolyl aminopeptidase, XPNPEP1, X-prolyl aminopeptidase 3, XPNPEP3, ecAPP, PfAPP, hAPP1, Icp55, XPD, dapUm, aminopeptidase P1, APP1, Xaa-Pro dipeptidase, aminopeptidase P-like enzyme, TvMP50, Xaa-Pro aminopeptidase-1, XPNPEP-1, Xaa-Pro aminopeptidase-2, XPNPEP-2, XPNPEP2, TgAPP, M24B peptidase, Ec-smAPP, small aminopeptidase-P, Dr-smAPP, Mt-smAPP, peptidase PepQ, X-prolyl aminopeptidase 2, X-prolyl peptidase, Pa-PepP, hcAMPP, APaseP, membrane-bound proline-specific APaseP, XPNEP2, sll0136, PepX aminopeptidase, XpmA

Protein:
- Neisseria gonorrhoeae, Homo sapiens, Sus scrofa, Rattus norvegicus, Cavia porcellus, Saccharomyces cerevisiae, Escherichia coli, Escherichia coli B / ATCC 11303, Bos taurus, Caenorhabditis elegans, Mus musculus, Panagrellus redivivus, Plasmodium falciparum, Danio rerio, Xanthomonas campestris, Lactococcus lactis subsp. lactis, Ustilago maydis, Streptomyces lavendulae, Streptococcus thermophilus, Streptococcus thermophilus ACA DC 0022, Toxoplasma gondii, Toxoplasma gondii RH [Chen 1980, Hooper 1988, Lasch 1988, Holtzman 1987, Ryan 1992, Achstetter 1983, Lin 1980, Yaron 1970, Yaron 1968, Fleminger 1982, Lin 1979, Orawski 1995, Hooper 1990, Simmons 1992, Harbeck 1991, Lloyd 1996, Orawski 1987, Lloyd 1993, Vanhoof 1992, Matsumoto 1995, St๖ckel 1997, Ryan 1994, Graham 2003, Cottrell 2000b, Wolfrum 2001]
- further papers [Laurent 2001, Kim 2000, Adam 2002, Graham 2004, Molinaro 2005, Jao 2006, Stockel-Maschek 2005, Sakamoto 2005, Zheng 2005, Duan 2009, Li 2008, Masler 2008, La Corte 2008, Doria 2008, Ragheb 2009, OToole 2010, Chrastina 2010, Kumar 2014, Stressler 2012, Juarez-Montiel 2014, Yoon 2012, Nandan 2014, Wu 2012, Drinkwater 2016, Giannoglou 2018]
- further papers [Yang 2016]
- Fischer F344; Rattus norvegicus [Harada 1989]
- HB101; Escherichia coli [Yoshimoto 1988b]
- HB101, 2 types of enzyme: APP-I and APP-II; Escherichia coli [Yoshimoto 1988a]
- calf; Bos taurus [Fleminger 1982]
- isoform APP II; Streptomyces lividans [Arima 2008]
- subsp. cremonis AM2; Lactococcus lactis [Mc Donnell 1997]
- wild type and mutant strain that lacks peptidase P; Salmonella enterica subsp. enterica serovar Typhimurium [Miller 1983]
- A0A069Q0X9; Pseudomonas aeruginosa [Peng 2017]
- A9E3K0; Streptomyces murinus, Streptomyces murinus TH-4 [Arima 2008, Hatanaka 2008]
- ampp (Q2U7S5); Aspergillus oryzae, Aspergillus oryzae ATCC 42149, Aspergillus oryzae RIB 40 [Matsushita-Morita 2017]
- ApepP (O96794) (cytosolic isoform); Drosophila melanogaster [Kulkarni 2002]
- APP (A0A144A2H0); Plasmodium falciparum [Dalal 2007]
- app-1 (O44750); Caenorhabditis elegans [Iyer 2015]
- app2 (Q93X45), app1 (Q93X46) (app2 (Q93X45): gene LeAPP2, isozyme APP2; app1 (Q93X46): gene LeAPP1, isozyme APP1); Solanum lycopersicum [Hauser 2001]
- DR_1246 (Q9RUY4); Deinococcus radiodurans, Deinococcus radiodurans ATCC 13939, Deinococcus radiodurans DSM 20539, Deinococcus radiodurans JCM 16871, Deinococcus radiodurans LMG 4051, Deinococcus radiodurans NBRC 15346, Deinococcus radiodurans NCIMB 9279, Deinococcus radiodurans R1, Deinococcus radiodurans VKM B-1422 [Are 2018]
- ICP55 (P40051); Saccharomyces cerevisiae, Saccharomyces cerevisiae ATCC 204508 [Singh 2019]
- pepP (P15034); Escherichia coli [Graham 2005, Graham 2006, Graham 2008]
- pepP (P74468); Synechocystis sp. PCC 6803 [Baik 2018]
- pepQ (I6YDN6); Mycobacterium tuberculosis, Mycobacterium tuberculosis ATCC 25618, Mycobacterium tuberculosis H37Rv [Are 2018]
- Q2QC92 (expressed in Escherichia coli); Thermococcus onnurineus NA1 [Lee 2006]
- TVAG_403460 (A2F8Y2); Trichomonas vaginalis [Arreola 2018]
- XPNPEP1 (Q9NQW7); Homo sapiens [Cottrell 2000a, Chang 2018]
- XPNPEP2 (O43895); Homo sapiens [Cordova 2016]
- XPNPEP2 (O43895), XPNPEP1 (Q9NQW7); Homo sapiens [Drendel 2017]
- Xpnpep2 (Q99MA2); Rattus norvegicus, Rattus norvegicus Sprague Dawley [Banu 2015]
- XPNPEP3 (Q9NQH7); Homo sapiens [OToole 2010]
- ypdF (P76524); Escherichia coli [Are 2018]

Reaction and mechanism:
- release of any N-terminal amino acid, including proline, that is linked to proline, even from a dipeptide or tripeptide (H243 stabilizes substrate binding, H361 stabilizes substrate binding and the gem-diol catalytic intermediate. H350 forms part of a hydrophobic binding pocket that gives the enzyme its proline specificity); Escherichia coli [Graham 2006]
- release of any N-terminal amino acid, including proline, that is linked to proline, even from a dipeptide or tripeptide (R404 participates in proton relay and in the hydrogen bond network); Escherichia coli [Jao 2006]
- release of any N-terminal amino acid, including proline, that is linked to proline, even from a dipeptide or tripeptide (acive site configuration, modeling, Asp449, Asp460, His523, Glu554, and Glu568 are in volved in metal binding in the active site, His429 and His523 are involved in shuttling protons during catalysis); Sus scrofa [Cottrell 2000b]
- release of any N-terminal amino acid, including proline, that is linked to proline, even from a dipeptide or tripeptide (isozyme APP-2 shows a preference for Arg-Pro-Pro-, Arg-Pro-Lys-, Pro-Pro-Gly-, -Phe-Gly- in descending order); Solanum lycopersicum [Hauser 2001]
- release of any N-terminal amino acid, including proline, that is linked to proline, even from a dipeptide or tripeptide (mechanism, cis-trans specificity); Escherichia coli [Lin 1980]

Natural substrates and products:
- X-prolyl aminopeptidase (APP) is a proline-specific metalloaminopeptidase that specifically catalyzes the removal of N-terminal amino acid present adjacent to a penultimate proline residue; Toxoplasma gondii, Toxoplasma gondii RH [Yang 2016]
- aminopeptidase P appears to be an important enzyme for debittering of casein-derived peptides; Lactococcus lactis [Mc Donnell 1997]
- enzyme may be important for the modulation of the biological activity of neuropeptides; Bos taurus [Vanhoof 1992]
- specific role in the catabolism of proline-containing peptides in both the vacuole and the cytosol, enzyme is required for efficient parasite proliferation; Plasmodium falciparum [Dalal 2007]
- the enzyme accounts for virtually all of the pulmonary inactivation of bradykinin injected in vitro; Rattus norvegicus [Ryan 1994]
- the enzyme is involved in degradation of peptide intermediates; Salmonella enterica subsp. enterica serovar Typhimurium [Miller 1983]
- the enzyme is involved in the pulmonary inactivation of circulating bradykinin; Bos taurus [Simmons 1992]
- the enzyme may have an important role in the pulmonary degradation of the potent vasoactive peptide, bradykinin; Bos taurus [Orawski 1987]
- the enzyme participates in the myocardial kinin metabolism to the same extent as angiotensin-converting enzyme, APP inhibition leads to a reduction in myocardial infarct size by the bradykinin-dependent pathway, synergistic with inhibition of angiotensin-converting enzyme, overview; Rattus norvegicus [Wolfrum 2001]
- the enzyme plays an important role in hydrolysis of Xaa-Pro-Yaa peptides; Rattus norvegicus [Harada 1989]
- the enzyme probably plays an important role in conjunction with other intestinal prolyl peptidases in the digestion of proline containing peptides and proteins; Rattus norvegicus [Matsumoto 1995]
- bradykinin + H2O -> ? (potential natural substrate, efficiently hydrolyzed by PfAPP); Plasmodium falciparum [Ragheb 2009]
- bradykinin + H2O -> Arg + des-Arg-bradykinin (enzyme activity in plasma of humans with previous angio-oedema, a rare but potentially life-threatening side-effect of angiotensin-converting enzyme inhibitor treatment, is low compared to humans without this sensitivity and might be a predisposing factor for development of angio-oedema); Homo sapiens [Adam 2002]
- bradykinin + H2O -> Arg + des-Arg-bradykinin (the enzyme contributes to the degradation of bradykinin in human skin, especially in case of angiotensin-converting enzyme inhibition); Homo sapiens [Kim 2000]
- FPHFD + H2O -> ? (globin pentapeptide sequence, potential natural substrate, efficiently hydrolyzed by PfAPP); Plasmodium falciparum [Ragheb 2009]
- N6-(2-aminobenzoyl)-L-Lys-L-Pro-L-Pro-4-nitroanilide + H2O -> N6-(2-aminobenzoyl)-L-Lys + Pro-Pro-4-nitroanilide (APP cleaves the Lys-Pro peptide bond separating the fluorogenic aminobenzoyl residue and the internal quenching residue 4-nitroanilide); Toxoplasma gondii, Toxoplasma gondii RH [Yang 2016]
- YPWTQ + H2O -> ? (globin pentapeptide sequence, potential natural substrate, efficiently hydrolyzed by PfAPP); Plasmodium falciparum [Ragheb 2009]

Substrates and products:
- a proline-specific APaseP; Homo sapiens [Cordova 2016]
- aminopeptidase P catalyzes the cleavage of the first amino acid residue in peptides and proteins when it is followed by the proline residue. PepP is able to hydrolyze the Xaa-Pro-bond and belongs to the family of proline-specific aminopeptidases. Substrate specificity, overview; Synechocystis sp. PCC 6803 [Baik 2018]
- aminopeptidase P targets Xaa-Proline peptides for cleavage. Roles of active site residues Tyr527 and Arg535, both residues make significant contributions to the catalytic efficiency, overview; Homo sapiens [Chang 2018]
- ciliary proteome is screened for proteins with a proline in the second position: 3 candidate substrates centrosomal protein 290 kDa/NPHP6 (CEP290/NPHP6), Alstrom syndrome 1 (ALMS1), and leucine rich repeat containing 50 (LRRC50), known to cause cystic renal disease are shown to be cleaved by ecAPP; Escherichia coli [OToole 2010]
- enzyme APP specifically cleaves the N-terminal Xaa-Pro peptide bond from oligopeptides and is distinct from prolidase, which acts only on dipeptides; Caenorhabditis elegans [Iyer 2015]
- enzyme hydrolyzes the Xaa-Pro peptide bond when the first amino acid is Asn, Ala, or Met; Escherichia coli [Zheng 2005]
- modeling of the Val-Pro-Leu bound Pa-PepP complex by superposing Pa-PepP structure with the substrate-bound Escherichia coli PepP structure (PDB ID 2BN7); Pseudomonas aeruginosa [Peng 2017]
- no activity with Gly-Pro-hydroxyPro; Homo sapiens [Cottrell 2000a]
- no activity with angiotensin I, des-Arg-bradykinin, AF1, i.e. KNEFIRNRVYIHPFHL, and substance P; Caenorhabditis elegans [Laurent 2001]
- no cleavage of human erythropoietin; Rattus norvegicus [Orawski 1995]
- peptides in which L-Pro is replaced by N-methyl-L-Ala or L-Ala are extremely poor substrates; Escherichia coli [Graham 2006]
- substrate specificity for Xaa-Pro dipeptides and Xaa-Pro-Ala tripeptides is analyzed, the enzyme is significantly more active toward the tripeptides than the corresponding dipeptides; Escherichia coli, Deinococcus radiodurans, Mycobacterium tuberculosis, Deinococcus radiodurans R1, Deinococcus radiodurans DSM 20539, Deinococcus radiodurans VKM B-1422, Mycobacterium tuberculosis H37Rv, Mycobacterium tuberculosis ATCC 25618, Deinococcus radiodurans NCIMB 9279, Deinococcus radiodurans JCM 16871, Deinococcus radiodurans LMG 4051, Deinococcus radiodurans ATCC 13939, Deinococcus radiodurans NBRC 15346 [Are 2018]
- substrate specificity, overview. Design and synthesis of a library composed of 20 fluorogenic substrates, which is used to determine the substrate fingerprint of mature PfAPP (PfAPP, residues 121-777). The enzyme from Plasmodium falciparum can catalyze the removal of any residue immediately prior to a proline. The coupled assay uses a prolyl iminopeptidase (EC 3.4.11.5) to release the free 7-amino-4-carbamoylmethylcoumarin for fluorogenic detection; Plasmodium falciparum [Drinkwater 2016]
- systemin, a peptide hormone-like signaling molecule from tomato plants, is no substrate; Solanum lycopersicum [Hauser 2001]
- the enzyme can only hydrolyze the trans form of the X-L-Pro-peptide bond, the cis form has to isomerize before it can be cleaved; Escherichia coli [Lin 1979]
- the enzyme favors peptides with 2 proline residues or proline analogs in position 2 and 3 of the substrate; Bos taurus [Simmons 1992]
- the enzyme is active towards substrates with proline at P1' position (M-/-PA and Y-/-PA). Icp55 cleaves off bulky residues from N-termini of proteins. Active towards substrates Y-/-AA, Y-/-TA and Y-/-SA; Saccharomyces cerevisiae, Saccharomyces cerevisiae ATCC 204508 [Singh 2019]
- the enzyme liberates all unblocked preferentially basic or hydrophobic ultimate amino acids from dipeptides, tripeptides and oligopeptides with N-terminal Xaa-Pro- sequences, overview; Rattus norvegicus [Harbeck 1991]
- the enzyme releases only amino acid X from the NH2-termini of peptides with the general structure X-Pro-Y-Z; Neisseria gonorrhoeae [Chen 1980]
- the enzyme removes the N-terminal amino acid from peptides only where Pro, and in one case Ala, is present in the penultimate position. No hydrolysis of dipeptides even when Pro is present in the C-terminal position or when either N-termial Pro or pyroglutamate is present preceeding a Pro residue in the penultimate position of longer peptides; Lactococcus lactis [Mc Donnell 1997]
- the recombinant enzyme XpmA shows hydrolysis activity toward Xaa-Pro-oligopeptides, especially the two dipeptides Ala-Pro and Phe-Pro. Peptides APRTPGGRR, RPPGFSPFR, LPFFD, and Gly-Pro-Ala show poor activity with the enzyme, while the dipeptide Gly-Pro gives no activity. rXpmA also shows no activity toward three peptides with proline at the N-terminus (Pro-Ala, Pro-Leu-Gly, and Pro-Leu-Ser-Arg-Tyr-Leu-Ser-Val-Ala-Ala-Lys-Lys); Aspergillus oryzae, Aspergillus oryzae RIB 40, Aspergillus oryzae ATCC 42149 [Matsushita-Morita 2017]
- (2-aminobenzoyl)-Lys-Pro-Pro-4-nitroanilide + H2O -> ?; Escherichia coli, Rattus norvegicus [St๖ckel 1997]
- (4-nitro)Phe-Pro-HN-CH2-CH2-NH-o-aminobenzoyl + H2O -> (4-nitro)Phe + Pro-HN-CH2-CH2-NH-o-aminobenzoyl; Escherichia coli [Fleminger 1982]
- (4-nitro)Phe-Pro-Pro-HN-CH2-CH2-NH-o-aminobenzoyl + H2O -> (4-nitro)Phe + Pro-Pro-HN-CH2-CH2-NH-o-aminobenzoyl; Escherichia coli [Fleminger 1982]
- 2-aminobenzoyl-L-Lys-L-Pro-L-Pro-4-nitroanilide + H2O -> ?; Escherichia coli [Graham 2006]
- Abz-L-Lys-L-Pro-L-Pro-4-nitroanilide + H2O -> Abz-L-Lys + L-Pro-L-Pro-4-nitroanilide; Thermococcus onnurineus NA1, Escherichia coli [Lee 2006, Graham 2006]
- Abz-L-Lys-L-Pro-L-Pro-p-nitroanilide + H2O -> Abz-L-Lys + L-Pro-L-Pro-p-nitroanilide; Escherichia coli, Rattus norvegicus [Stockel-Maschek 2005]
- Ala-Pro + H2O -> Ala + Pro; Neisseria gonorrhoeae, Escherichia coli, Rattus norvegicus, Aspergillus oryzae, Aspergillus oryzae RIB 40, Aspergillus oryzae ATCC 42149 [Chen 1980, Yaron 1968, Harbeck 1991, Matsushita-Morita 2017]
- Ala-Pro-4-nitroanilide + H2O -> Ala + Pro-4-nitroanilide; Ustilago maydis [Juarez-Montiel 2014]
- Ala-Pro-Gly + H2O -> Ala + Pro-Gly; Neisseria gonorrhoeae, Lactococcus lactis [Chen 1980, Mc Donnell 1997]
- Ala-Pro-p-nitroanilide + H2O -> Ala + Pro-p-nitroanilide; Escherichia coli [Yoshimoto 1988b]
- Ala-Pro-Tyr-Ala + H2O -> Ala + Pro-Tyr-Ala; Aspergillus oryzae, Aspergillus oryzae RIB 40, Aspergillus oryzae ATCC 42149 [Matsushita-Morita 2017]
- allostatin 1 + H2O -> Ala + ? (product: cleavage of the Ala1-Pro2 bond); Rattus norvegicus [Orawski 1995]
- APKPKFIRF-amide + H2O -> ?; Panagrellus redivivus [Masler 2008]
- Arg-homoPro-Pro-Ala-NH2 + H2O -> ?; Rattus norvegicus [Orawski 1995]
- Arg-Pro + H2O -> Arg + Pro; Rattus norvegicus [Harbeck 1991]
- Arg-Pro-Ala + H2O -> Arg + Pro-Ala; Deinococcus radiodurans, Deinococcus radiodurans R1, Deinococcus radiodurans DSM 20539, Deinococcus radiodurans VKM B-1422, Deinococcus radiodurans NCIMB 9279, Deinococcus radiodurans JCM 16871, Deinococcus radiodurans LMG 4051, Deinococcus radiodurans ATCC 13939, Deinococcus radiodurans NBRC 15346 [Are 2018]
- Arg-Pro-Lys-Pro + H2O -> ?; Lactococcus lactis [Mc Donnell 1997]
- Arg-Pro-Lys-Pro-Gln-Gln-Phe-Phe-Leu-Gly-Met-NH2 + H2O -> ?; Lactococcus lactis [Mc Donnell 1997]
- Arg-Pro-Pro + H2O -> Arg + Pro-Pro; Lactococcus lactis, Bos taurus, Rattus norvegicus, Sus scrofa [Mc Donnell 1997, Fleminger 1982, Orawski 1995, Simmons 1992, Harbeck 1991, Lloyd 1996, Orawski 1987]
- Arg-Pro-Pro-benzylamide + H2O -> Arg + Pro-Pro-benzylamide; Cavia porcellus [Ryan 1992]
- Arg-Pro-Pro-Gly-Phe + H2O -> ?; Rattus norvegicus, Bos taurus [Orawski 1995, Simmons 1992]
- Arg-Pro-Pro-Gly-Phe-Ser + H2O -> ?; Lactococcus lactis, Rattus norvegicus, Bos taurus [Mc Donnell 1997, Orawski 1995, Simmons 1992]
- Arg-Pro-Pro-Gly-Phe-Ser-Pro + H2O -> ?; Lactococcus lactis, Rattus norvegicus, Bos taurus [Mc Donnell 1997, Orawski 1995, Simmons 1992]
- Arg-Pro-Pro-Gly-Phe-Ser-Pro-Phe + H2O -> ?; Bos taurus [Simmons 1992]
- Arg-Pro-Pro-Gly-Phe-Ser-Pro-Phe-Arg + H2O -> Arg + Pro-Pro-Gly-Phe-Ser-Pro-Phe-Arg; Rattus norvegicus, Sus scrofa, Bos taurus [Orawski 1995, Harbeck 1991, Lloyd 1996, Orawski 1987, Ryan 1994]
- Arg-Pro-Pro-Gly-Phe-Ser-Pro-Phe-Arg + H2O -> Arg + Pro-Pro-Gly-Phe-Ser-Pro-Phe-Arg (i.e. bradykinin); Bos taurus [Simmons 1992]
- Arg-Pro-Pro-Gly-Phe-Ser-Pro-Phe-Arg + H2O -> Arg + Pro-Pro-Gly-Phe-Ser-Pro-Phe-Arg (i.e. bradykinin; product: one Arg is released per mol of bradykinin in less than 5 min, the following Pro residue is released within 1 h); Escherichia coli [Yaron 1968]
- Asp-Pro-Gly-Phe-Tyr + H2O -> ?; Lactococcus lactis [Mc Donnell 1997]
- beta-casomorphin + H2O -> ?; Sus scrofa [Lloyd 1996]
- bradykinin + H2O -> ?; Streptomyces lavendulae [Nandan 2014]
- bradykinin + H2O -> Arg + des-Arg-bradykinin; Rattus norvegicus, Homo sapiens [Wolfrum 2001, Molinaro 2005]
- bradykinin + H2O -> Arg + des-Arg-bradykinin (hydrolysis of the N-terminal Arg1-Pro bond); Homo sapiens [Cottrell 2000a]
- bradykinin + H2O -> Arg + des-Arg-bradykinin (hydrolysis of the N-terminal Arg1-Pro2 bond); Sus scrofa, Homo sapiens [Cottrell 2000b, Kim 2000, Adam 2002]
- bradykinin + H2O -> Arg + des-Arg-bradykinin (i.e. Arg-Pro-Pro-Gly-Phe-Ser-Pro-Phe-Arg); Caenorhabditis elegans [Iyer 2015]
- bradykinin + H2O -> Arg + des-Arg-bradykinin (i.e. RPPGFSPFR, hydrolysis of the N-terminal Arg1-Pro2 bond; product: i.e. PPGFSPFR); Caenorhabditis elegans, Drosophila melanogaster [Laurent 2001, Kulkarni 2002]
- bradykinin + H2O -> Arg + PPGFSPFR (i.e. RPPGFSPFR, rapid hydrolysis of the N-terminal Arg1-Pro2 bond); Solanum lycopersicum [Hauser 2001]
- bradykinin + H2O -> des-Arg-bradykinin + Arg (i.e. Arg-Pro-Pro-Gly-Phe-Ser-Pro-Phe-Arg); Homo sapiens [Chang 2018]
- bradykinin + H2O -> des-Arg-bradykinin + L-Arg; Escherichia coli [Jao 2006]
- bradykinin + H2O -> L-Arg + des-Arg-bradykinin; Homo sapiens [Duan 2009, Li 2008, La Corte 2008, Doria 2008]
- centrosomal protein 290 kDa/NPHP6 + H2O -> ? (ciliary proteome is screened for proteins with a proline in the second position: 3 candidate substrates centrosomal protein 290 kDa/NPHP6 (CEP290/NPHP6), Alstrom syndrome 1 (ALMS1), and leucine rich repeat containing 50 (LRRC50), known to cause cystic renal disease are shown to be cleaved by ecAPP); Escherichia coli [OToole 2010]
- des-Arg9-bradykinin + H2O -> ?; Homo sapiens [Molinaro 2005]
- FLRF-amide + H2O -> ?; Panagrellus redivivus [Masler 2008]
- FMRF-amide + H2O -> ?; Panagrellus redivivus [Masler 2008]

References:
[Chen 1980] Chen, K.C.S.; Buchanan, T.M. Hydrolases from Neisseria gonorrhoeae. The study of gonocosin, an aminopeptidase-P, a proline iminopeptidase, and an asparaginase (1980), J. Biol. Chem., 255, 1704-1710.
[Harada 1989] Harada, M.; Mogi, M.; Fukasawa, K.; Fukasawa, F.M. High-performance liquid chromatographic determination of aminopeptidase P activity in Fischer F344 rat serum and kidney (1989), J. Chromatogr., 493, 176-181.
[Yoshimoto 1988a] Yoshimoto, T.; Murayama, N.; Tsuru, D. A novel assay method for aminopeptidase P and partial purification of two types of the enzyme in Escherichia coli (1988), Agric. Biol. Chem., 52, 1957-1963.
[Yoshimoto 1988b] Yoshimoto, T.; Murayama, N.; Honda, T.; Tone, H.; Tsuru, D. Cloning and expression of aminopeptidase P gene from Escherichia coli HB101 and characterization of expressed enzyme (1988), J. Biochem., 104, 93-97.
[Hooper 1988] Hooper, N.M.; Turner, A.J. Ectoenzymes of the kidney microvillar membrane. Aminopeptidase P is anchored by a glycosyl-phosphatidylinositol moiety (1988), FEBS Lett., 229, 340-344.
[Lasch 1988] Lasch, J.; Koelsch, R.; Steinmetzer, T.; Neumann, U.; Demuth, H.U. Enzymic properties of intestinal aminopeptidase P: a new continuous assay (1988), FEBS Lett., 227, 171-174.
[Holtzman 1987] Holtzman, E.J.; Pillay, G.; Rosenthal, T.; Yaron, A. Aminopeptidase P activity in rat organs and human serum (1987), Anal. Biochem., 162, 476-481.
[Ryan 1992] Ryan, J.W.; Valido, F.; Berryer, P.; Chung, A.Y.K.; Ripka, J.E. Purification and characterization of guinea pig serum aminoacylproline hydrolase (aminopeptidase P) (1992), Biochim. Biophys. Acta, 1119, 140-147.
[Achstetter 1983] Achstetter, T.; Ehmann, C.; Wolf, D.H. Proteolysis in eucaryotic cells: aminopeptidases and dipeptidyl aminopeptidases of yeast revisited (1983), Arch. Biochem. Biophys., 226, 292-305.
[Miller 1983] Miller, C.G.; Green, L. Degradation of proline peptides in peptidase-deficient strains of Salmonella typhimurium (1983), J. Bacteriol., 153, 350-356.
[Mc Donnell 1997] Mc Donnell, M.; Fitzgerald, R.; Fhaolain, I.N.; Jennings, P.V.; O'Cuinn, G. Purification and characterization of aminopeptidase P from Lactococcus lactis subsp. cremoris (1997), J. Dairy Res., 64, 399-407.
[Lin 1980] Lin, L.N.; Brandts, J.F. Kinetic mechanism for conformational transitions between poly-L-prolines I and II: a study utilizing the cis-trans specificity of a proline-specific protease (1980), Biochemistry, 19, 3055-3059.
[Yaron 1970] Yaron, A.; Berger, A. Aminopeptidase-P (1970), Methods Enzymol., 19, 521-534.
[Yaron 1968] Yaron, A.; Mlynar, D. Aminopeptidase-P (1968), Biochem. Biophys. Res. Commun., 32, 658-663.
[Fleminger 1982] Fleminger, G.; Carmel, A.; Goldenberg, D.; Yaron, A. Fluorogenic substrates for bacterial aminopeptidase P and its analogs detected in human serum and calf lung (1982), Eur. J. Biochem., 125, 609-615.
[Lin 1979] Lin, L.N.; Brandts, J.F. Role of cis-trans isomerism of the peptide bond in protease specificity. Kinetic studies on small proline-containing peptides and on polyproline (1979), Biochemistry, 18, 5037-5042.
[Orawski 1995] Orawski, A.T.; Simmons, W.H. Purification and properties of membrane-bound aminopeptidase P from rat lung (1995), Biochemistry, 34, 11227-11236.
[Hooper 1990] Hooper, N.M.; Hryszko, J.; Turner, A.J. Purification and characterization of pig kidney aminopeptidase P. A glycosyl-phosphatidylinositol-anchored ectoenzyme (1990), Biochem. J., 267, 509-515.
[Simmons 1992] Simmons, W.H.; Orawski, A.T. Membrane-bound aminopeptidase P from bovine lung. Its purification, properties, and degradation of bradykinin (1992), J. Biol. Chem., 267, 4897-4903.
[Harbeck 1991] Harbeck, H.T.; Mentlein, R. Aminopeptidase P from rat brain. Purification and action on bioactive peptides (1991), Eur. J. Biochem., 198, 451-458.
[Lloyd 1996] Lloyd, G.S.; Hryszko, J.; Hooper, N.M.; Turner, A.J. Inhibition and metal ion activation of pig kidney aminopeptidase P. Dependence on nature of substrate (1996), Biochem. Pharmacol., 52, 229-236.
[Orawski 1987] Orawski, A.T.; Susz, J.P.; Simmons, W.H. Aminopeptidase P from bovine lung: solubilization, properties, and potential role in bradykinin degradation (1987), Mol. Cell. Biochem., 75, 123-132.
[Lloyd 1993] Lloyd, G.S.; Habgood, N.T.; Hooper, N.M.; Turner, A.J. Aminopeptidase P: immunoaffinity purification and molecular characterisation (1993), Biochem. Soc. Trans., 236S, 21.
[Vanhoof 1992] Vanhoof, G.; de Block, J.; de Meester, I.; Scharpe, S.; de Potter, W.P. Localization and characterization of aminopeptidase P in bovine adrenal medulla (1992), Neurochem. Int., 21, 203-208.
[Matsumoto 1995] Matsumoto, H.; Erickson, R.H.; Kim, Y.S. Localization and characterization of rat small intestinal aminopeptidase P and its role in prolyl peptide digestion (1995), J. Nutr. Biochem., 6, 104-110.
[St๖ckel 1997] St๖ckel, A.; Stiebitz, B.; Neubert, K. Specific inhibitors of aminopeptidase P. Peptides and pseudopeptides of 2-hydroxy-3-amino acids (1997), Adv. Exp. Med. Biol., 421, 31-35.
[Ryan 1994] Ryan, J.W.; Berryer, P.; Chung, A.Y.K.; Sheffy, D.H. Characterization of rat pulmonary vascular aminopeptidase P in vivo: role in the inactivation of bradykinin (1994), J. Pharmacol. Exp. Ther., 269, 941-947.
[Graham 2003] Graham, S.C.; Lee, M.; Freeman, H.C.; Guss, J.M. An orthorhombic form of Escherichia coli aminopeptidase P at 2.4 A resolution (2003), Acta Crystallogr. Sect. D, 59, 897-902.
[Cottrell 2000a] Cottrell, G.S.; Hooper, N.M.; Turner, A.J. Cloning, expression, and characterization of human cytosolic aminopeptidase P: a single manganese(II)-dependent enzyme (2000), Biochemistry, 39, 15121-15128.
[Cottrell 2000b] Cottrell, G.S.; Hyde, R.J.; Lim, J.; Parsons, M.R.; Hooper, N.M.; Turner, A.J. Identification of critical residues in the active site of porcine membrane-bound aminopeptidase P (2000), Biochemistry, 39, 15129-15135.
[Wolfrum 2001] Wolfrum, S.; Richardt, G.; Dominiak, P.; Katus, H.A.; Dendorfer, A. Apstatin, a selective inhibitor of aminopeptidase P, reduces myocardial infarct size by a kinin-dependent pathway (2001), Br. J. Pharmacol., 134, 370-374.
[Laurent 2001] Laurent, V.; Brooks, D.R.; Coates, D.; Isaac, R.E. Functional expression and characterization of the cytoplasmic aminopeptidase P of Caenorhabditis elegans (2001), Eur. J. Biochem., 268, 5430-5438.
[Kulkarni 2002] Kulkarni, G.V.; Deobagkar, D.D. A cytosolic form of aminopeptidase P from Drosophila melanogaster: molecular cloning and characterization (2002), J. Biochem., 131, 445-452.
[Hauser 2001] Hauser, F.; Strassner, J.; Schaller, A. Cloning, expression, and characterization of tomato (Lycopersicon esculentum) aminopeptidase P (2001), J. Biol. Chem., 276, 31732-31737.
[Kim 2000] Kim, K.S.; Kumar, S.; Simmons, W.H.; Brown, N.J. Inhibition of aminopeptidase P potentiates wheal response to bradykinin in angiotensin-converting enzyme inhibitor-treated humans (2000), J. Pharmacol. Exp. Ther., 292, 295-298.
[Adam 2002] Adam, A.; Cugno, M.; Molinaro, G.; Perez, M.; Lepage, Y.; Agostoni, A. Aminopeptidase P in individuals with a history of angio-oedema on ACE inhibitors (2002), Lancet, 359, 2088-2089.
[Graham 2004] Graham, S.C.; Maher, M.J.; Simmons, W.H.; Freeman, H.C.; Guss, J.M. Structure of Escherichia coli aminopeptidase P in complex with the inhibitor apstatin (2004), Acta Crystallogr. Sect. D, D60, 1770-1779.
[Lee 2006] Lee, H.S.; Kim, Y.J.; Bae, S.S.; Jeon, J.H.; Lim, J.K.; Jeong, B.C.; Kang, S.G.; Lee, J.H. Cloning, expression, and characterization of aminopeptidase P from the hyperthermophilic archaeon Thermococcus sp. strain NA1 (2006), Appl. Environ. Microbiol., 72, 1886-1890.
[Molinaro 2005] Molinaro, G.; Carmona, A.K.; Juliano, M.A.; Juliano, L.; Malitskaya, E.; Yessine, M.A.; Chagnon, M.; Lepage, Y.; Simmons, W.H.; Boileau, G.; Adam, A. Human recombinant membrane-bound aminopeptidase P: production of a soluble form and characterization using novel, internally quenched fluorescent substrates (2005), Biochem. J., 385, 389-397.
[Graham 2005] Graham, S.C.; Bond, C.S.; Freeman, H.C.; Guss, J.M. Structural and functional implications of metal ion selection in aminopeptidase P, a metalloprotease with a dinuclear metal center (2005), Biochemistry, 44, 13820-13836.
[Jao 2006] Jao, S.C.; Huang, L.F.; Hwang, S.M.; Li, W.S. Tyrosine 387 and arginine 404 are critical in the hydrolytic mechanism of Escherichia coli aminopeptidase P (2006), Biochemistry, 45, 1547-1553.
[Graham 2006] Graham, S.C.; Lilley, P.E.; Lee, M.; Schaeffer, P.M.; Kralicek, A.V.; Dixon, N.E.; Guss, J.M. Kinetic and crystallographic analysis of mutant Escherichia coli aminopeptidase P: insights into substrate recognition and the mechanism of catalysis (2006), Biochemistry, 45, 964-975.
[Stockel-Maschek 2005] Stockel-Maschek, A.; Stiebitz, B.; Koelsch, R.; Neubert, K. Novel 3-amino-2-hydroxy acids containing protease inhibitors. Part 1: Synthesis and kinetic characterization as aminopeptidase P inhibitors (2005), Bioorg. Med. Chem., 13, 4806-4820.
[Sakamoto 2005] Sakamoto, K.; Sugimoto, K.; Sudoh, T.; Fujimura, A. Different effects of imidapril and enalapril on aminopeptidase P activity in the mouse trachea (2005), Hypertens. Res., 28, 243-247.
[Zheng 2005] Zheng, Y.; Roberts, R.J.; Kasif, S.; Guan, C. Characterization of two new aminopeptidases in Escherichia coli (2005), J. Bacteriol., 187, 3671-3677.
[Graham 2008] Graham, S.C.; Guss, J.M. Complexes of mutants of Escherichia coli aminopeptidase P and the tripeptide substrate ValProLeu (2008), Arch. Biochem. Biophys., 469, 200-208.
[Dalal 2007] Dalal, S.; Klemba, M. Roles for two aminopeptidases in vacuolar hemoglobin catabolism in Plasmodium falciparum (2007), J. Biol. Chem., 282, 35978-35987.
[Arima 2008] Arima, J.; Uesugi, Y.; Iwabuchi, M.; Hatanaka, T. Streptomyces aminopeptidase P: biochemical characterization and insight into the roles of its N-terminal domain (2008), Protein Eng. Des. Sel., 21, 45-53.
[Duan 2009] Duan, Q.L.; Binkley, K.; Rouleau, G.A. Genetic analysis of Factor XII and bradykinin catabolic enzymes in a family with estrogen-dependent inherited angioedema (2009), J. Allergy Clin. Immunol., 123, 906-910.
[Li 2008] Li, X.; Lou, Z.; Li, X.; Zhou, W.; Ma, M.; Cao, Y.; Geng, Y.; Bartlam, M.; Zhang, X.C.; Rao, Z. Structure of human cytosolic X-prolyl aminopeptidase: a double Mn(II)-dependent dimeric enzyme with a novel three-domain subunit (2008), J. Biol. Chem., 283, 22858-22866.
[Masler 2008] Masler, E.P. Digestion of invertebrate neuropeptides by preparations from the free-living nematode Panagrellus redivivus (2008), J. Helminthol., 82, 279-285.
[La Corte 2008] La Corte, A.L.; Carter, A.M.; Turner, A.J.; Grant, P.J.; Hooper, N.M. The bradykinin-degrading aminopeptidase P is increased in women taking the oral contraceptive pill (2008), J. Renin Angiotensin Aldosterone Syst., 9, 221-225.
[Doria 2008] Doria, C.; Elia, E.S.; Kang, Y.; Adam, A.; Desormeaux, A.; Ramirez, C.; Frank, A.; di Francesco, F.; Herman, J.H. Acute hypotensive transfusion reaction during liver transplantation in a patient on angiotensin converting enzyme inhibitors from low aminopeptidase P activity (2008), Liver Transpl., 14, 684-687.
[Hatanaka 2008] Hatanaka, T.; Onaka, H.; Arima, J.; Uraji, M.; Uesugi, Y.; Usuki, H.; Nishimoto, Y.; Iwabuchi, M. pTONA5: a hyperexpression vector in Streptomycetes (2008), Protein Expr. Purif., 62, 244-248.
[Ragheb 2009] Ragheb, D.; Bompiani, K.; Dalal, S.; Klemba, M. Evidence for catalytic roles for Plasmodium falciparum aminopeptidase P in the food vacuole and cytosol (2009), J. Biol. Chem., 284, 24806-24815.
[OToole 2010] OToole, J.F.; Liu, Y.; Davis, E.E.; Westlake, C.J.; Attanasio, M.; Otto, E.A.; Seelow, D.; Nurnberg, G.; Becker, C.; Nuutinen, M.; Kaerppae, M.; Ignatius, J.; Uusimaa, J.; Pakanen, S.; Jaakkola, E.; van den Heuvel, L.P.; Fehrenbach, H.; Wiggins, R.; Goyal, M.; Zhou, W.; Wolf, M.T.; Wise, E.; Helou, J.; A, A.l. Individuals with mutations in XPNPEP3, which encodes a mitochondrial protein, develop a nephronophthisis-like nephropathy (2010), J. Clin. Invest., 120, 791-802.
[Chrastina 2010] Chrastina, A.; Valadon, P.; Massey, K.A.; Schnitzer, J.E. Lung Vascular Targeting Using Antibody to Aminopeptidase P: CT-SPECT Imaging, Biodistribution and Pharmacokinetic Analysis (2010), J. Vasc. Res., 47, 531-543.
[Kumar 2014] Kumar, A.; Are, V.; Ghosh, B.; Agrawal, U.; Jamdar, S.; Makde, R.; Sharma, S. Crystallization and preliminary X-ray diffraction analysis of Xaa-Pro dipeptidase from Xanthomonas campestris (2014), Acta Crystallogr. Sect. F, 70, 1268-1271.
[Stressler 2012] Stressler, T.; Eisele, T.; Schlayer, M.; Fischer, L. Production, active staining and gas chromatography assay analysis of recombinant aminopeptidase P from Lactococcus lactis ssp. lactis DSM 20481 (2012), AMB Express, 2, 39.
[Juarez-Montiel 2014] Juarez-Montiel, M.; Ibarra, J.A.; Chavez-Camarillo, G.; Hernandez-Rodriguez, C.; Villa-Tanaca, L. Molecular cloning and heterologous expression in Pichia pastoris of X-prolyl-dipeptidyl aminopeptidase from basidiomycete Ustilago maydis (2014), Appl. Biochem. Biotechnol., 172, 2530-2539.
[Yoon 2012] Yoon, S.H.; Bae, Y.S.; Mun, M.S.; Park, K.Y.; Ye, S.K.; Kim, E.; Kim, M.H. Developmental retardation, microcephaly, and peptiduria in mice without aminopeptidase P1 (2012), Biochem. Biophys. Res. Commun., 429, 204-209.
[Nandan 2014] Nandan, A.S.; Nampoothiri, K.M. Unveiling aminopeptidase P from Streptomyces lavendulae: molecular cloning, expression and biochemical characterization (2014), Enzyme Microb. Technol., 55, 7-13.
[Wu 2012] Wu, S.; Liu, S.; Sim, S.; Pedersen, L.G. Weakly antiferromagentic coupling via superexchange interaction between Mn(II)-Mn(II) atoms: A QM/MM study of the active site of human cytosolic X-propyl aminopeptidase P (2012), J. Phys. Chem. Lett., 3, 2293-2297.
[Drinkwater 2016] Drinkwater, N.; Sivaraman, K.K.; Bamert, R.S.; Rut, W.; Mohamed, K.; Vinh, N.B.; Scammells, P.J.; Drag, M.; McGowan, S. Structure and substrate fingerprint of aminopeptidase P from Plasmodium falciparum (2016), Biochem. J., 473, 3189-3204 .
[Cordova 2016] Cordova, A.; Woodrick, J.; Grindrod, S.; Zhang, L.; Saygideger-Kont, Y.; Wang, K.; DeVito, S.; Daniele, S.G.; Paige, M.; Brown, M.L. Aminopeptidase P mediated targeting for breast tissue specific conjugate delivery (2016), Bioconjug. Chem., 27, 1981-1990 .
[Banu 2015] Banu, S.K.; Stanley, J.A.; Sivakumar, K.K.; Arosh, J.A.; Barhoumi, R.; Burghardt, R.C. Identifying a novel role for X-prolyl aminopeptidase (Xpnpep) 2 in CrVI-induced adverse effects on germ cell nest breakdown and follicle development in rats (2015), Biol. Reprod., 92, 67 .
[Baik 2018] Baik, A.S.; Mironov, K.S.; Arkhipov, D.V.; Piotrovskii, M.S.; Pojidaeva, E.S. Characterization of aminopeptidase P from the unicellular cyanobacterium Synechocystis sp. PCC6803 (2018), Dokl. Biochem. Biophys., 481, 190-194 .
[Singh 2019] Singh, R.; Goyal, V.D.; Kumar, A.; Sabharwal, N.S.; Makde, R.D. Crystal structures and biochemical analyses of intermediate cleavage peptidase role of dynamics in enzymatic function (2019), FEBS Lett., 593, 443-454 .
[Iyer 2015] Iyer, S.; La-Borde, P.J.; Payne, K.A.; Parsons, M.R.; Turner, A.J.; Isaac, R.E.; Acharya, K.R. Crystal structure of X-prolyl aminopeptidase from Caenorhabditis elegans A cytosolic enzyme with a di-nuclear active site (2015), FEBS open bio, 5, 292-302 .
[Giannoglou 2018] Giannoglou, M.; Alexandrakis, Z.; Stavros, P.; Katsaros, G.; Katapodis, P.; Nounesis, G.; Taoukis, P. Effect of high pressure on structural modifications and enzymatic activity of a purified X-prolyl dipeptidyl aminopeptidase from Streptococcus thermophilus (2018), Food Chem., 248, 304-311 .
[Peng 2017] Peng, C.T.; Liu, L.; Li, C.C.; He, L.H.; Li, T.; Shen, Y.L.; Gao, C.; Wang, N.Y.; Xia, Y.; Zhu, Y.B.; Song, Y.J.; Lei, Q.; Yu, L.T.; Bao, R. Structure-function relationship of aminopeptidase P from Pseudomonas aeruginosa (2017), Front. Microbiol., 8, 2385 .
[Matsushita-Morita 2017] Matsushita-Morita, M.; Tada, S.; Suzuki, S.; Hattori, R.; Kusumoto, K.I. Enzymatic characterization of a novel Xaa-Pro aminopeptidase XpmA from Aspergillus oryzae expressed in Escherichia coli (2017), J. Biosci. Bioeng., 124, 534-541 .
[Arreola 2018] Arreola, R.; Villalpando, J.L.; Puente-Rivera, J.; Morales-Montor, J.; Rudino-Pinera, E.; Alvarez-Sanchez, M.E. Trichomonas vaginalis metalloproteinase TvMP50 is a monomeric aminopeptidase P-like enzyme (2018), Mol. Biotechnol., 60, 563-575 .
[Drendel 2017] Drendel, V.; Heckelmann, B.; Chen, C.Y.; Weisser, J.; Espadas, G.; Schell, C.; Sabido, E.; Werner, M.; Jilg, C.A.; Schilling, O. Proteome profiling of clear cell renal cell carcinoma in von Hippel-Lindau patients highlights upregulation of Xaa-Pro aminopeptidase-1, an anti-proliferative and anti-migratory exoprotease (2017), Oncotarget, 8, 100066-100078 .
[Yang 2016] Yang, M.; Zheng, J.; Jia, H.; Song, M. Functional characterization of X-prolyl aminopeptidase from Toxoplasma gondii (2016), Parasitology, 143, 1443-1449 .
[Chang 2018] Chang, H.C.; Kung, C.C.; Chang, T.T.; Jao, S.C.; Hsu, Y.T.; Li, W.S. Investigation of the proton relay system operative in human cystosolic aminopeptidase P (2018), PLoS ONE, 13, e0190816 .
[Are 2018] Are, V.; Kumar, A.; Goyal, V.; Gotad, S.; Ghosh, B.; Gadre, R.; Jamdar, S.; Makde, R. Structures and activities of widely conserved small prokaryotic aminopeptidases-P clarify classification of M24B peptidases (2018), Proteins, 87, 212-225 .